Organism: Prochlorococcus marinus (strain SARG / CCMP1375 / SS120)

Sub-pathway: 1-deoxy-D-xylulose 5-phosphate from D-glyceraldehyde 3-phosphate and pyruvate
Step 1 of 1: 1-deoxy-D-xylulose-5-phosphate synthase, gene dxs (Pro_0928), UniProt Q7VC14, EC 2.2.1.7
  D-glyceraldehyde 3-phosphate + pyruvate + H(+) = 1-deoxy-D-xylulose 5-phosphate + CO2 [RHEA:12605]
  Cofactors: Mg(2+), thiamine diphosphate
  Function: Catalyzes the acyloin condensation reaction between C atoms 2 and 3 of pyruvate and glyceraldehyde 3-phosphate to yield 1-deoxy-D-xylulose-5-phosphate (DXP).
  Evidence for the pathway: by sequence model

Pathway: 1-deoxy-D-xylulose 5-phosphate biosynthesis (metabolic intermediate biosynthesis) in Prochlorococcus marinus (strain SARG / CCMP1375 / SS120).
